Lipid and atherosclerosis and (B) AGE-RAGE signaling pathway in diabetic complications map of Chaihu Anxin Capsule for their potential treatment of depression
A network pharmacology and molecular docking approach to reveal the mechanism of Chaihu Anxin Capsule in depression. Lin Yang, et al. Front Endocrinol (Lausanne). 2023;14(2):1256045. PMC10513492, F7

(A) Lipid and atherosclerosis and (B) AGE-RAGE signaling pathway in diabetic complications map of Chaihu Anxin Capsule for their potential treatment of depression. Nodes in red represent Chaihu Anxin Capsule-depression-related targets.

Text mining of the figure suggests these Homo sapiens genes: IRF3, TIRAP, SELL, TNF, NLRP3, TH, EGR1
